MNXR159450: Galactosyltransferase LPS core synthesis galactosyl 1 3Hep1 heptosyl 1 3 heptosyl 1 5 kdo2 lipidA

Reaction: Galactosyl 1 3 LPS inner core kt (MNXM1092992) + UDP (MNXM1102128) = Carbamyl 7 phospho 6 heptosyl 1 3 ethanolaminephosphate 2 phospho 4 heptosyl 1 5 kdo2 lipidA (MNXM1093228) + UDP-alpha-D-galactose (MNXM1104754)
Not balanced or not checked.

The same reaction in each source database:
- BiGG LPSGTR1_kt (Galactosyltransferase LPS core synthesis galactosyl 1 3Hep1 heptosyl 1 3 heptosyl 1 5 kdo2 lipidA): H+ + UDP C9H11N2O12P2 + Galactosyl  1  3  LPS inner core kt = UDPgalactose + Carbamyl    7  phospho    6  heptosyl  1 3  ethanolaminephosphate    2  phospho   4  heptosyl  1 5  kdo2 lipidA
